Organism: Homo sapiens
Source: PhosphoSitePlus regulatory sites

Modified sites with a known effect (2):
- T76 phosphorylation: SDSESEEtLQVKNAK | function: enzymatic activity, induced | note: regulates ATPase activity of hRFC, it decreases in alanine mutation | PMID 32907938
- T506 phosphorylation: KESKLERtPQKNVQG | function: molecular association, regulation | protein binding: PCNA (disrupted) | PMID 12930972

Protein: RFC1 (replication factor C subunit 1)
Protein type: DNA replication
UniProt: P35251
